L-tryptophan degradation II (via pyruvate)

Source: MetaCyc pathway diagram

Processes:
1. trp <=> 2-aminoprop-2-enoate + indole
   catalysed by: tryptophanase (needs or is activated by K+, ammonium, PLP, indole) (inhibited by anthranilate, phe); TnaA; tryptophanase
2. 2-aminoprop-2-enoate => 2-iminopropanoate
3. H2O + 2-iminopropanoate => ammonium + pyruvate
   catalysed by: RidA

Identifier: TRYPDEG-PWY
